Organism: Mus musculus

Ligands in cell-cell communication lists:
1. Rarres2 (Retinoic acid receptor responder protein 2): listed by Baccin 2020, Cain 2020, CellChatDB v2, ConnectomeDB2025, Ding 2016, LIANA mouse consensus, NicheNet v1, Skelly 2018; CHEMERIN signalling; secreted signaling; inferred from the human pair; ecm ligand; curators' verdict: not expressed; PMID 24671882, 14530373, 14675762, 14701797, 27716822, 27742615, 18165312, 23396314
2. A0A0N4SVV4: listed by OmniPath ligrecextra; stimulation; PMID 14675762, 23396314, 14701797, 38055679, 14530373, 24671882, 18165312, 36881626, 25437209, 18794339
3. Cxcl12 (Stromal cell-derived factor 1): listed by CellTalkDB; PMID 23469143

Receptor: Cmklr1
Protein name: Chemerin-like receptor 1